hsa-miR-3176
Homo sapiens, DIANA-TarBase

Experimentally supported targets (12):
- ALG2 (ALG2 alpha-1,3/1,6-mannosyltransferase)
- DEF8 (differentially expressed in FDCP 8 homolog)
- DR1 (down-regulator of transcription 1)
- KCTD5 (potassium channel tetramerization domain containing 5)
- LRRC59 (leucine rich repeat containing 59)
- MIA2 (MIA SH3 domain ER export factor 2)
- PHF3 (PHD finger protein 3)
- RPS10 (ribosomal protein S10)
- SND1 (staphylococcal nuclease and tudor domain containing 1)
- TMEM43 (transmembrane protein 43)
- TNRC6A (trinucleotide repeat containing adaptor 6A)
- VKORC1L1 (vitamin K epoxide reductase complex subunit 1L1)
